Possible Homo sapiens genes, matched automatically to the figure's text: JAK2, STAT6, STAT1, STAT4, STAT5A, STAT2, JAK1, TYK2, STAT5B, STAT3, JAK3

Caption: An extracellular soluble cue binds to a multi-protein complex that is comprised of transmembrane receptor proteins and associated Janus kinases. Upon ligand binding, the receptor changes conformation enabling the JAKs to phosphorylate STAT binding sites within the cytoplasmic tails of the receptors. The STAT proteins then associate with the activated receptor complex and sub-sequently become phosphorylated by the JAKs, as indicated by the green dot. The phosphorylated STAT proteins dimerize and migrate to the nucleus to initiate the transcription and translation of the corresponding STAT-responsive genes, which include cytokines that are released by the cell to help coordinate cellular response. STAT proteins become deactivated following dephosphorylation by a number of different phosphatases, including protein tyrosine phosphatases (PTP), that are present within the cell.
Paper: In silico model-based inference: an emerging approach for inverse problems in engineering better medicines. David J. Klinke, et al. Curr Opin Chem Eng. ;10:14-24. PMC4545575, F2
Pathway figure: In silico model-based inference: an emerging approach for inverse problems in engineering better medicines
